Type: microRNA
Organism: Homo sapiens

Targets:
1. [this microRNA] destabilizes NFIX by post transcriptional regulation. PMID 39617504

Regulator: MiR-744-5p
Identifier: URS00002ED61F_9606